Comparison of the canonical pathway of pectin degradation and metabolism (A) and the pathway employed by Pseudoalteromonas sp
Biochemical Reconstruction of a Metabolic Pathway from a Marine Bacterium Reveals Its Mechanism of Pectin Depolymerization. Joanne K. Hobbs, et al. Appl Environ Microbiol. 2019 Jan 1;85(1):e02114-18. PMC6293105, F7

Comparison of the canonical pathway of pectin degradation and metabolism (A) and the pathway employed by Pseudoalteromonas sp. PS47 (B). Panel A is adapted from reference . Abbreviations: ABC, ATP binding cassette; TRAP, tripartite ATP-independent periplasmic; DKI, 5-keto-4-deoxyuronate; DKII, 2,5-diketo-3-deoxygluconate; KDG, 2-keto-3-deoxygluconate; G3P, glyceraldehyde-3-phosphosphate.

Possible Homo sapiens genes, matched automatically to the figure's text: TRRAP, ACP7, VDAC1
